TCF4-CTNNB1 complex

Organism: Homo sapiens

Subunits
Catenin beta-1 (CTNNB1, UniProt P35222). Involved in signal transduction through the Wnt pathway. Nuclear beta-catenin it involved in transcriptional regulation by association with transcription factors of the TCF/LEF family
Transcription factor 4 (TCF4, UniProt P15884). Transcription factor that binds to the immunoglobulin enchancer Mu-E5/KE5-motif. Involved in the initiation of neuronal differentiation. Activates transcription by binding to the E box (5'-CANNTG-3'). Binds to the E-box present in the somatostatin receptor 2 initiator element (SSTR2-INR) to activate transcription (By similarity). Preferentially binds to either 5'-ACANNTGT-3' or 5'-CCANNTGG-3'.